MNXR198321: reaction in the MetaNetX namespace

Reaction: Thiouracil (MNXM1363651) + H2O (WATER) = hydrogen sulfide (MNXM1366460) + Uracil (MNXM1368457) + H(+) (MNXM1)
Mass and charge balanced.
EC numbers: 3.13.1.M4

The same reaction in each source database:
- ModelSEED rxn40821: H2O + Thiouracil = H+ + Uracil + H2S
